lipid X (H. pylori) (cpd46823) in ModelSEED biochemistry

formula C40H76NO12P, charge -2, mass 794.014; SMILES CCCCCCCCCCCCCCC[C@@H](O)CC(=O)N[C@H]1[C@@H](OP(=O)([O-])[O-])O[C@H](CO)[C@@H](O)[C@@H]1OC(=O)C[C@H](O)CCCCCCCCCCCCC; InChIKey YAAFMSXHKVCUNP-KSZNJDSBSA-L

Synonyms: 2-N-[(3R)-3-hydroxyoctanoyl]-3-N-[(3R)-3-hydroxyhexanoyl]-alpha-3-amino-3-deoxy-1-phospho-D-glucosamine

MetaCyc CPD2DNV-1

Formed in:
- H2O + UDP-2-N-[(3R)-3-hydroxyoctadecanoyl]-3-O-[(3R)-3-hydroxyhexadecanoyl]-alpha-D-glucosamine => 2 H+ + UMP + lipid X (H. pylori) (rxn59538)
Consumed in:
- UDP-2-N-[(3R)-3-hydroxyoctadecanoyl]-3-O-[(3R)-3-hydroxyhexadecanoyl]-alpha-D-glucosamine + lipid X (H. pylori) <=> UDP + H+ + lipid A disaccharide (H. pylori) (rxn60609)